BirA regulon
Aeromonas hydrophila subsp. hydrophila ATCC 7966, RegPrecise 3

Biological process: Biotin biosynthesis
Effector: Biotin
Regulator family: BirA
Regulator locus tag: AHA_4040
Regulog: BirA - Psychromonadaceae/Aeromonadales
Regulator type: Transcription factor
Regulation mode: repressor
Size: 5 genes in 2 operons
Method: comparative genomics reconstruction; positions are relative to the first gene's start codon

Regulated operons:
Operon bioA
  Site: cTGTcAACa-(16)-aaTTgACAA at 145 (score 7.2)
  bioA (AHA_1488): Adenosylmethionine-8-amino-7-oxononanoate aminotransferase (EC 2.6.1.62)
Operon bioB-bioF-bioC-bioD
  Site: TTGTCAATT-(16)-TGTTGACAG at -180 (score 7.2)
  bioB (AHA_1489): Biotin synthase (EC 2.8.1.6)
  bioF (AHA_1490): 8-amino-7-oxononanoate synthase (EC 2.3.1.47)
  bioC (AHA_1491): Biotin synthesis protein bioC
  bioD (AHA_1492): Dethiobiotin synthetase (EC 6.3.3.3)
